Type: protein
Organism: Homo sapiens

Curated causal relations that act on it:
PBK (Lymphokine-activated killer T-cell-originated protein kinase) up-regulates [this protein] by phosphorylation at Ser32 (QFKDISLsDYKGKYV).
  Evidence (PMID 20647304; Homo sapiens, T-lymphocyte, melanoma cell, skin cancer cell): We report that prx1 is newly discovered direct target of topk. Our results demonstrate that topk phosphorylation of prx1 at ser-32 inhibits uvb-induced apoptosis in rpmi7951 melanoma cells by increasing prx1 peroxidase activity and decreasing the intracellular accumulation of h2o2.

ABL1 (Tyrosine-protein kinase ABL1) down-regulates the activity of [this protein] by phosphorylation at Tyr194 (DVQKSKEyFSKQK).
  Evidence (PMID 20178744; in vitro): Inactivation of peroxiredoxin I by phosphorylation allows localized H(2)O(2) accumulation for cell signaling. To determine whether Prxs are phosphorylated, we subjected recombinant human PrxI and II to an in vitro kinase assay with two nonreceptor PTKs, Lck and Abl, in the presence of [γ-32P]ATP. Both PTKs phosphorylated PrxI and PrxII. Phosphorylation of the wild-type protein was detected, whereas that of the Y194F mutant was not (Figure 1B), indicating that Tyr194 is the only site of tyrosine phosphorylation.

CDK1 (Cyclin-dependent kinase 1) down-regulates [this protein] by phosphorylation at Thr90 (CHLAWVNtPKKQGGL).
  Evidence (PMID 11986303; Homo sapiens): Peroxiredoxin (prx) i is a member of the peroxiredoxin family of peroxidases and contains a consensus site (thr(90)-pro-lys-lys) for phosphorylation by cyclin-dependent kinases (cdks). This protein has now been shown to be phosphorylated specifically on thr(90) by several cdks, including cdc2, in vitro. Phosphorylation of prx i on thr(90) reduced the peroxidase activity of this protein by 80%.

CDK2 (Cyclin-dependent kinase 2) down-regulates [this protein] by phosphorylation at Thr90 (CHLAWVNtPKKQGGL).
  Evidence (PMID 11986303; Homo sapiens, HeLa cell): Peroxiredoxin (prx) i is a member of the peroxiredoxin family of peroxidases and contains a consensus site (thr(90)-pro-lys-lys) for phosphorylation by cyclin-dependent kinases (cdks). This protein has now been shown to be phosphorylated specifically on thr(90) by several cdks, including cdc2, in vitro. Phosphorylation of prx i on thr(90) reduced the peroxidase activity of this protein by 80%.Prx i was also phosphorylated, with an efficiency similar to that observed with cdc2, when incubated in vitro with cdk2, cdk4, or cdk6 that had been immunoprecipitated from hela cell lysates with specific antibodies (data not shown).

CDK4 (Cyclin-dependent kinase 4) down-regulates [this protein] by phosphorylation at Thr90 (CHLAWVNtPKKQGGL).
  Evidence (PMID 11986303; Homo sapiens, HeLa cell): Peroxiredoxin (prx) i is a member of the peroxiredoxin family of peroxidases and contains a consensus site (thr(90)-pro-lys-lys) for phosphorylation by cyclin-dependent kinases (cdks). This protein has now been shown to be phosphorylated specifically on thr(90) by several cdks, including cdc2, in vitro. Phosphorylation of prx i on thr(90) reduced the peroxidase activity of this protein by 80%.Prx i was also phosphorylated, with an efficiency similar to that observed with cdc2, when incubated in vitro with cdk2, cdk4, or cdk6 that had been immunoprecipitated from hela cell lysates with specific antibodies (data not shown).

CDK6 (Cyclin-dependent kinase 6) down-regulates [this protein] by phosphorylation at Thr90 (CHLAWVNtPKKQGGL).
  Evidence (PMID 11986303; Homo sapiens): Peroxiredoxin (prx) i is a member of the peroxiredoxin family of peroxidases and contains a consensus site (thr(90)-pro-lys-lys) for phosphorylation by cyclin-dependent kinases (cdks). This protein has now been shown to be phosphorylated specifically on thr(90) by several cdks, including cdc2, in vitro. Phosphorylation of prx i on thr(90) reduced the peroxidase activity of this protein by 80%.Prx i was also phosphorylated, with an efficiency similar to that observed with cdc2, when incubated in vitro with cdk2, cdk4, or cdk6 that had been immunoprecipitated from hela cell lysates with specific antibodies (data not shown).

LCK (Tyrosine-protein kinase Lck) down-regulates the activity of [this protein] by phosphorylation at Tyr194 (DVQKSKEyFSKQK).
  Evidence (PMID 20178744; in vitro): Inactivation of peroxiredoxin I by phosphorylation allows localized H(2)O(2) accumulation for cell signaling. To determine whether Prxs are phosphorylated, we subjected recombinant human PrxI and II to an in vitro kinase assay with two nonreceptor PTKs, Lck and Abl, in the presence of [γ-32P]ATP. Both PTKs phosphorylated PrxI and PrxII. Phosphorylation of the wild-type protein was detected, whereas that of the Y194F mutant was not (Figure 1B), indicating that Tyr194 is the only site of tyrosine phosphorylation.

STK4 (Serine/threonine-protein kinase 4) down-regulates the activity of [this protein] by phosphorylation at Thr90 (CHLAWVNtPKKQGGL), Thr18 (PAPNFKAtAVMPDGQ), Thr183 (GWKPGSDtIKPDVQK).
  Evidence (PMID 23386615; in vitro): Mst1 inactivates [this protein] by phosphorylating it at Thr-90 and Thr-183, leading to accumulation of hydrogen peroxide in cells.[this protein] is phosphorylated by Mst1 predominantly at Thr-18, Thr-90, and Thr-183.

Regulated entity: PRDX1
Identifier: Q06830
Protein name: Peroxiredoxin-1